Organism: Homo sapiens
Assembly: Heterodimer

Components:
1. IL1R1 (Interleukin-1 receptor type 1, UniProt P14778), 1 copy
2. IL1RN (Interleukin-1 receptor antagonist protein, UniProt P18510), 1 copy

Disease: Causative of Sterile multifocal osteomyelitis with periostitis and pustulosis [MONDO:0013021]): An autoinflammatory disease caused by mutations in the IL1RN gene, which encodes the IL1 receptor antagonist. It presents in infancy, and is characterized by systemic inflammation, pustular rash, bone pain, sterile osteitis, and periostitis.; DIRA syndrome - an autoinflammatory disease caused by mutations in the IL1RN gene, which encodes the IL1 receptor antagonist. It presents in infancy, and is characterized by systemic inflammation, pustular rash, bone pain, sterile osteitis, and periostitis [MONDO:0013021].
PDB structures: 1ILR
hu.MAP: huMAP3_11866.1
Evidence: physical interaction evidence used in manual assertion (ECO:0000353); wwpdb:1IRA
References: PMID 27264686, PMID 33391283, PMID 23847621, PMID 30893590, PMID 28534174, PMID 28495184, PMID 31281320

Complex: Interleukin-1 antagonist complex
Complex Portal accession: CPX-9126
Also called: IL1R1-IL1RA complex; IL1 inhibitor complex; IL1R1-IL1F3 complex; IL1R1-IRAP complex; IL1R1-Anakinra complex; IL1R1-IL1RN complex

Complex formed on the binding of the interleukin-1 receptor (IL1R1) to the interleukin-1 receptor agonist (IL1RA). IL1RA competitively binds to the IL1R1 with a high affinity thereby preventing it binding to IL1A (P01583) and IL1B (P01584), resulting in the non-recruitment of the accessory protein subunit responsible for signalling, IL1RAP (Q9NPH3) and abrogation of signal transduction. Overproduction of IL1B and IL1A and the consequent up-regulation of IL1R1 are responsible for driving various chronic inflammatory and auto-immune disorders. Therapeutic approaches have targeted IL1 neutralization through antagonists or by inhibiting IL1 signalling.

Properties: The ligand component of this complex (IL1RA) is structurally similar to IL1A and IL1B and is composed of 12 beta-strands with linkers between to form a 17kDa anti-parallel beta-barrel. The cytoplasmic region of the IL1R like receptor component of this complex contains the conserved TIR (Toll/IL-1-resistance) domain which is involved in activating an evolutionarily conserved pathway leading to NFKB translocation to the nucleus and activation of mitogen-activated protein kinases (mAPKs).

Gene Ontology: extracellular space (GO:0005615); negative regulation of interleukin-1-mediated signaling pathway (GO:2000660); interleukin-1, type I receptor binding (GO:0005150); interleukin-1 type I receptor antagonist activity (GO:0045352); negative regulation of inflammatory response (GO:0050728)